Ortholog: heparan sulfate 6-O-sulfotransferase HS6ST1
KEGG ortholog K02514
Symbol: HS6ST1
EC: 2.8.2.-

Pathways
Glycosaminoglycan biosynthesis - heparan sulfate / heparin (map00534)

Diseases
Hypogonadotropic hypogonadism (H00255)

Functional classification
KEGG Orthology (KO) > Brite Hierarchies > Protein families: metabolism > Glycosyltransferases
Glycosyltransferases > Unclassified > Sulfotransferases

Genes in model organisms
Homo sapiens (human): HS6ST1
Mus musculus (house mouse): Hs6st1
Drosophila melanogaster (fruit fly): Hs6st
Rattus norvegicus (rat): Hs6st1
Danio rerio (zebrafish): hs6st1a, hs6st1b

Cross-references
GO: 0017095

References
Habuchi H et al. The occurrence of three isoforms of heparan sulfate 6-O-sulfotransferase having different specificities for hexuronic acid adjacent to the targeted N-sulfoglucosamine. J Biol Chem 275:2859-68 (2000) doi:10.1074/jbc.275.4.2859
